EC 3.2.1.17: lysozyme (BRENDA) (part 7 of 14)

Source tissue (continued):
- hepatopancreas (high enzyme expression level); Physella acuta [Guo 2014]
- hepatopancreas (high expression level); Oncomelania hupensis [Zhang 2012]
- hepatopancreas (high mRNA expression); Penaeus monodon [Xing 2008]
- hepatopancreas (higher expression levle); Oncomelania hupensis [Zhang 2012]
- hepatopancreas (predominant expression); Haliotis discus discus [Bathige 2013]
- intestine; Acipenser dabryanus, Penaeus penicillatus [Zhang 2018, Cai 2019]
- intestine (44fold lower compared to expression in hepatopancreas); Oncomelania hupensis [Zhang 2012]
- intestine (constitutively expressed, quickly up-regulated upon stimulation with trivalent bacterial vaccine); Larimichthys crocea [Zheng 2006]
- intestine (low expression level, 1949fold lower compared to expression in hepatopancreas); Oncomelania hupensis [Zhang 2012]
- intestine (low expression level, 666fold lower compared to expression in hepatopancreas); Oncomelania hupensis [Zhang 2012]
- intestine (lowest expression); Apostichopus japonicus [Li 2018]
- J774A.1 cell; Mus musculus [Groebner 2010]
- kidney; Oncorhynchus mykiss, Rattus norvegicus, Bos taurus, Ovis aries, Oryctolagus cuniculus [Grinde 1988, Raghunathan 1976, Ito 1993, Ito 1990]
- kidney (constitutively expressed, quickly up-regulated upon stimulation with trivalent bacterial vaccine); Larimichthys crocea [Zheng 2006]
- larva; Musca domestica [Ito 1995]
- larva (midgut); Musca domestica [Cancado 2007]
- larva (salivary gland. Expression is not detected on day 0 of the fifth-instar, but reaches the highest level on day 1 and decreases thereafter. mRNA level is the highest from larva fed on tomato, followed by cotton and tobacco, with larvae fed on artificial diet being the lowest); Helicoverpa zea [Liu 2004]
- latex; Carica papaya, Ficus sp. [Howard 1967, Glazer 1969]
- leukocyte (unstimulated); Ginglymostoma cirratum [Hinds Vaughan 2013]
- liver; Rattus norvegicus [Sidhan 1981]
- liver (constitutively expressed); Larimichthys crocea [Zheng 2006]
- liver (contains exclusively g-type lysozyme); Salmo salar [Myrnes 2013]
- liver (high expression); Scophthalmus maximus [Yu 2013]
- liver (high expression of isoform LysC); Acipenser dabryanus [Zhang 2018]
- macrophage; Mus musculus [Groebner 2010]
- macrophage (alveolar); Oryctolagus cuniculus [Carroll 1979]
- macrophage (contains c-type and g-type lysozymes); Salmo salar [Myrnes 2013]
- malpighian tubule (of adult female); Anopheles gambiae [Paskewitz 2008]
- mantle; Haliotis discus discus, Ruditapes philippinarum, Cristaria plicata [Bathige 2013, Ding 2014, Dai 2015]
- mid-kidney (high expression of isoform LysG and LysC); Acipenser dabryanus [Zhang 2018]
- midgut (activity reaches highest level in 4-8 days old mosquitoes); Anopheles stephensi [Dixit 2006]
- midgut (blood feeding results in significantly increased transcript abundance); Anopheles gambiae [Paskewitz 2008]
- midgut (from larva); Musca domestica [Cancado 2007]
- midgut (high protein expression); Musca domestica [Ren 2009]
- midgut (predominant expression after ingestion of Trypanosoma cruzi in a bloodmeal, or after injection of bacteria); Rhodnius prolixus [Ursic-Bedoya 2008]
- midgut gland; Saxidomus purpurata [Miyauchi 2006]
- milk; Homo sapiens, Equus caballus, Papio cynocephalus, Canis lupus familiaris, Bos taurus [Hayakawa 1987, Wang 1984, Jauregui-Adell 1972, Barel 1972, Buss 1971, Parry 1969, Morozova-Roche 1997, Koshiba 1999, Leon-Sicairos 2006, Yu 2006, Permyakov 2006, Nonaka 2008, Casaite 2009, Yang 2011]
- milk (equilibrium and kinetics of the folding and unfolding of lysozyme); Canis lupus familiaris [Nakatani 2007]
- muscle; Ruditapes philippinarum, Scophthalmus maximus, Acipenser dabryanus, Penaeus penicillatus, Cristaria plicata [Ding 2014, Yu 2013, Zhang 2018, Cai 2019, Dai 2015]
- pancreatic juice; Homo sapiens [Wang 1984]
- rennet; Bos taurus [Pahud 1982]
- respiratory system; Apostichopus japonicus [Li 2018]
- root; Medicago sativa [Minic 1998]
- saliva; Homo sapiens [Park 2006]
- saliva (parotid); Homo sapiens [Balekjian 1969]
- salivary gland; Hirudo medicinalis, Hirudo verbana, Hirudo orientalis [Baskova 2012, Kurdyumov 2015]
- salivary gland (activity reaches highest level in 4-8 days old mosquitoes); Anopheles stephensi [Dixit 2006]
- salivary gland (of larva. Expression is not detected on day 0 of the fifth-instar, but reaches the highest level on day 1 and decreases thereafter. mRNA level is the highest from larva fed on tomato, followed by cotton and tobacco, with larvae fed on artificial diet being the lowest); Helicoverpa zea [Liu 2004]
- serum; Homo sapiens, Canis lupus familiaris [Yoshimoto 1976, Guenther 1974]
- skin; Acipenser dabryanus [Zhang 2018]
- skin exudate; Bufo gargarizans andrewsi [Zhao 2006]
- small intestine (the enzyme is found mainly in the mucosa of the whole small intestine including the follicle-associated epithelium and subepithelial dome of Peyer's patches); Suncus murinus [Takemi 2019]
- spleen; Scophthalmus maximus, Acipenser dabryanus [Yu 2013, Zhang 2018]
- spleen (constitutively expressed, quickly up-regulated upon stimulation with trivalent bacterial vaccine); Larimichthys crocea [Zheng 2006]
- spleen (contains c-type and g-type lysozymes); Salmo salar [Myrnes 2013]
- spleen (the enzyme is found mainly in the red pulp of the spleen); Suncus murinus [Takemi 2019]
- stomach; Bos taurus, Penaeus penicillatus [Nonaka 2009, Cai 2019]
- stomach (fundic region highest activity); Ruminantia [Dobson 1984]
- tear; Homo sapiens [Yoshimoto 1976, Huang 2011]
- tentacle (highest expression); Apostichopus japonicus [Li 2018]
- testis; Homo sapiens, Harmonia axyridis [Huang 2011, Beckert 2016]
- U-937 cell; Homo sapiens [Castanon 1988]
- urine (leukemia patients); Homo sapiens [Yoshimoto 1976]
- urine leukemia patients; Homo sapiens [Canfield 1971]

Post-translational modification:
- modified with methoxypolyethylene glycol-p-nitrophenyl carbonate (mPEG-pNP, MW 5000); Gallus gallus [da Silva Freitas 2010]
- sequence contains eight cysteines within mature peptides forming 4 pairs of disulfide bridges necessary for enzymatic activity; Musca domestica [Ren 2009]
- sequence contains no predicted glycosylation site; Anopheles gambiae [Paskewitz 2008]
- sequence contains one potential N-glycosylation site at postion 7 of the mature peptide; Anopheles gambiae [Paskewitz 2008]
- glycoprotein (engineered glycosylation sites at postition 19 and 49); Gallus gallus [Shu 1998]
- proteolytic modification (cleavage of signal peptide between amino acids 20 and 21); Anopheles gambiae [Paskewitz 2008]
- proteolytic modification (cleavage of signal peptide between amino acids 21 and 22); Anopheles gambiae [Paskewitz 2008]
- proteolytic modification (signal peptide of 20 amino acids at the N-terminus); Helicoverpa zea [Liu 2004]

Variants:
- L20 is a mutant with a molecular switch in a T4 lysozyme construct that promotes a large-scale (about 20 A) translocation of an alpha-helix but is unrelated to the function of the protein. The design is based in part on the use of a duplicated helical sequenc. When Arg63 is truncated to Ala (in mutant L20/R63A), the stability of the protein is reduced by 6.1°C relative to L20. In high salt buffer similar to that used for crystallization, the melting temperature of L20/R63A is increased by 2.2°C in the presence of either 200 mM methylguanidinium or 200 mM ethylguanidinium ion; Tequatrovirus T4 [Yousef 2006]
- a oleyl group is covalently bound to free amino groups, N-terminal amino group and epsilon-amino groups of lysine residues, on lysozyme. No decrease in the activity of lysozyme derivatives occurs compared to native lysozyme, but the oleyl group, as a hydrophobic compound, facilitated the interaction of lysozyme with the bacterial membrane through hydrophobic interaction; Gallus gallus [Evran 2010]
- a strategy to engineer an additional active site for human lysozyme: grafting the entire human lysozyme exon 2, which encodes the catalytically competent domain, into the gene at a position corresponding to an exposed loop region in the translated protein. Exon 2 grafting creates a novel lysozyme with twice the activity of the wild type enzyme, equal activity came from each of the two active sites. The thermal stability and pH-stability of wild-type and two-active site lysozyme is similar; Homo sapiens [Li 2007]
- acmB deletion/insertion mutants with lower autolysis rate/extend; Lactococcus lactis [Huard 2003]
- conjugation of silver nanoparticles with the enzyme resulting in enhanced activity of lysozyme-AgNP conjugates with synergic antibacterial effect without damaging the catalytic site of lysozyme, surface plasmon resonance and fluorescence and circular dichroism spectroscopy analysis, overview. Maximum immobilization efficiency of 98% is achieved at 0.01:1 ratio of enzyme:AgNP; Gallus gallus [Ernest 2014]
- constructions of chimeric lysozymes are carried out by swapping the N-terminal and C-terminal domains between phage T7 and K11 lysozymes. This technique generates two chimeras, T7K11-lysozyme (N-terminal T7 domain and C-terminal K11 domain) and K11T7-lysozyme (N-terminal K11 domain and C-terminal T7 domain), which are both enzymatically active. The amidase activity of T7K11-lysozyme is comparable with the parental enzymes while K11T7-lysozyme exhibits an activity that is approximately 45% greater than the wild-type lysozymes. The chimeric constructs have optimum pH of 7.2-7.4 similar to the parental lysozymes but exhibit greater thermal stabilities. The chimeras inhibit transcription comparable with the parental lysozymes depending on the source of their N-terminals. Domain swapping technique localizes the N-terminal region as the domain responsible for the transcription inhibition specificity of the wild type T7 and K11 lysozymes; Escherichia phage T7, Enterobacteria phage K11 [Alcantara 2007]
- covalent immobilization of the enzyme on two different micro-size magnetic particles, i.e. tosyl-activated and carboxylated, at pH 3.2, 37°C for 20 h under rotation; Gallus gallus [Liburdi 2012]
- deletion analysis demonstrates that the beta/alphagaY domain of N-terminal 216 residues is the core enzyme portion, although the cell-lytic ability is lower than that of LysgaY. These mutational experiments suggest that beta/alphagaY (in which two acidic residues of D12 and E98 likely act as catalytic residues) is responsible for cell-lytic activity, and SH3bgaY promotes beta/alphagaY possibly through cell-wall binding function; Lactobacillus phage phigaY [Sugahara 2007]
- design and construction, based on the protein structures of lambda lysozyme and the SH3 domain of human Crk, of a synthetic protein switch that controls the activity of lysozyme by sterically hindering its active cleft through the binding of SH3 to its CB1 peptide-binding partner. Modelling of fusion protein designs with lysozyme and CB1, in the absence of SH3, the lysozyme-CB1 fusion protein functions normally. In the presence of SH3, the lysozyme activity is inhibited and with the addition of excess CB1 peptides to compete for SH3 binding, the lysozyme activity is restored; Homo sapiens [Pham 2012]
- development of a process for immobilizing lysozyme acting as an edible coating onto a chitosan powder surface (deacetylation degree of 90%), method evaluation, overview. The immobilized enzyme retains 72.50% of the specific activity of free enzyme with the covalent attachment procedure. The covalently immobilized lysozyme exhibits remarkable characteristics on optimum pH and temperature, and storage stability compared to the free enzyme. The active coating is effective in inhibiting the growth of Escherichia coli O157:H7 CICC 21530 and Staphylococcus aureus CICC 21600 for a week; Gallus gallus [Lian 2012]
- introduction of six basic residues onMdL1 surface increases by 1 unit the pH optimum for the activity upon bacterial walls; Musca domestica [Cancado 2010]
- production of secreted recombinant human lysozyme by use of overexpression vector pPIC3.5k, carrying the strong promoter AOX1 of aldehyde oxidase 1, the HSA signal peptide, the enterokinase recognition motif, and the lysozyme gene. Mature protein is identical with native human lysozyme. It exhibits in vitro bacteriolytic activity against the Gram-positive bacterium Micrococcus lysodeikticus and the Gram-negative bacterium Escherichia coli; Homo sapiens [Xiong 2008]
- site-directed mutagenesis to modulate conformation and dynamic properties of the enzyme in non-native unfolded state, random-coil structure, modelling, and comprehensive analysis of non-native states of wild-type and mutant forms of the model protein lysozyme by nuclear magnetic resonance spectroscopy; Gallus gallus [Sziegat 2012]
- the lytic activities of the oligomannosyl lysozyme (a core-type oligomannose chain (Man14GlcNAc2)-linked lysozyme and) and the polymannosyl lysozymes (a large polymannose (Man310GlcNAc2) chain-linked lysozyme) are 70.4% and 5.1%, respectively, of the wild-type lysozyme when Micrococcus lysodeikticus cells are used as the substrate. The enzymatic activity of the oligomannosyl lysozyme is totally conserved for the glycolysis assay with a soluble substrate, glycol chitin, whereas that of the polymannosyl lysozyme is not. After heating the sample up to 95 °C at pH 7.0 where no visible protein coagulation is observed, thermostability of the enzymatic activity of the oligomannosyl lysozyme is drastically improved with more than 60% of residual lytic activity. Emulsifying properties of the protein also are highly improved by the oligomannosylation, in which the emulsifying activity is 3.2 times higher than that of the wild-type protein. Corresponding to the increase of the surface functionalities, the surface tension of the oligomannosyl protein exhibits a significantly lower value compared to that of the wild-type; Gallus gallus [Manas 2006]
- two serine-rich heptapeptides, Ser-Ser-Ser-Lys-Ser-Ser-Ser (S6K) and Ser-Ser-Ser-Ser-Ser-Ser-Ser (S7) are fused to the C-terminus of chicken lysozyme by genetic modification. The cDNAs of S6K-lysozyme and S7-lysozyme are inserted into the expression vector of Pichia pastoris and secreted in the yeast cultivation medium. The secretion amounts of S6K-lysozyme and S7-lysozyme are about 60% of that of wild-type lysozyme. The bactericidal activity against Escherichia coli of S6L-lysozyme and S7-lysozyme is greatly increased; Gallus gallus [Xu 2004]
- _K1insA (the pH-profile is almost the same as that of native enzyme); Homo sapiens [Tsuchiya 2007]
- _K1insK (the optimal pH-range is extended to higher pH-values in comparison to wild-type enzyme and mutant enzyme _K1insN. The mutant enzyme has significantly higher activity than native enzyme and _K1insN in higher ionic strength and in 150 mM NaCl. The mutant enzyme may be a useful antimicrobial agent); Homo sapiens [Tsuchiya 2007]
- _K1insL (the pH-profile is almost the same as that of native enzyme); Homo sapiens [Tsuchiya 2007]
- _K1insN (the pH-profile is almost the same as that of native enzyme); Homo sapiens [Tsuchiya 2007]
- _K1insV (the pH-profile is almost the same as that of native enzyme); Homo sapiens [Tsuchiya 2007]
- A83K/Q86D/A92D (decreased lytic activity at 1 mM CaCl2, but increased activity at 10 mM CaCl2); Homo sapiens [Kuroki 1998]
- A92D (decreased lytic activity at 1 mM CaCl2); Homo sapiens [Kuroki 1998]
- A98L study on denatured state and its stabilization by high pressure. At pH 3.0, the magnitudes of the volume changes of denaturation for L99A, L99G/E108V, A98L, and V149G T4 lysozyme positively correlate with the total cavity volume; Tequatrovirus T4 [Ando 2008]
- C18S/C29S deletion of disulfide bond. No rearkable difference to wild-type in secondary structure or catalytic activity, but decrease in stability; Struthio camelus [Kawamura 2008b]
- C4S/C18S/C29S/C60S deletion of both disulfide bonds. No rearkable difference to wild-type in secondary structure or catalytic activity, but decrease in stability. Optimum temperature of catalytic activity is dow-shifted by about 20 degrees; Struthio camelus [Kawamura 2008b]
- C4S/C60S deletion of disulfide bond. No rearkable difference to wild-type in secondary structure or catalytic activity, but decrease in stability; Struthio camelus [Kawamura 2008b]
- D102G (the mutant has 53% lytic activity and 47% chitinase activity compared to the wild type enzyme); Homo sapiens [Matano 2015]
- D12A (cell-lytic activity is strongly reduced); Lactobacillus phage phigaY [Sugahara 2007]
- D12A/E33A (no cell-lytic activity); Lactobacillus phage phigaY [Sugahara 2007]
- D12G (cell-lytic activity isstrongly reduced); Lactobacillus phage phigaY [Sugahara 2007]
- D198A (cell-lytic activity is slightly reduced); Lactobacillus phage phigaY [Sugahara 2007]
- D30A (mutant exhibits no lysozyme activity); Ruditapes philippinarum [Goto 2007]
- D36A (cell-lytic activity is similar to wild-type enzyme); Lactobacillus phage phigaY [Sugahara 2007]
- D52S (inactive); Gallus gallus [Wu 2019]
- D53N (the mutant shows complete loss of lytic and chitinase activities); Homo sapiens [Matano 2015]
- D96A (cell-lytic activity is strongly reduced); Lactobacillus phage phigaY [Sugahara 2007]
- E18A (mutant exhibits no lysozyme activity); Ruditapes philippinarum [Goto 2007]
- E237A (cell-lytic activity is similar to wild-type enzyme); Lactobacillus phage phigaY [Sugahara 2007]
- E238A (cell-lytic activity is similar to wild-type enzyme); Lactobacillus phage phigaY [Sugahara 2007]
- E33A (cell-lytic activity isstrongly reduced); Lactobacillus phage phigaY [Sugahara 2007]
- E35Q (the mutant shows complete loss of lytic and chitinase activities); Homo sapiens [Matano 2015]
- E50A/D67A (site-directed mutagenesis, mutation of catalytic residues, the mutant shows drastically reduced bacteriolytic activity compared to the wild-type enzyme); Scophthalmus maximus [Yu 2013]
- E73A (no hydrolysis of N,N',N'',N''',N''''-pentaacetylchitopentaose at 50°C for 48 h. Decrease in Tm-value is 3.2°C as compared to wild-type value); Struthio camelus [Kawamura 2006]
- E73D (detectable level of activity, but lytic activity against Micrococcus lysodeikticus is drastically reduced as compared to wild-type activity. Decrease in Tm-value is 6.1°C as compared to wild-type value); Struthio camelus [Kawamura 2006]
- E73Q (no hydrolysis of N,N',N'',N''',N''''-pentaacetylchitopentaose at 50°C for 48 h. Decrease in Tm-value is 4.0°C as compared to wild-type value); Struthio camelus [Kawamura 2006]
- E88D (cell-lytic activity is similar to wild-type enzyme); Lactobacillus phage phigaY [Sugahara 2007]
- E98A (no cell-lytic activity); Lactobacillus phage phigaY [Sugahara 2007]

References:
[Castanon 1988] Castanon, M.J.; Spevak, W.; Adolf, G.R.; Chlebowicz-Sledziewska, E.; Sledtiewski, A. Cloning of human lysozyme gene and expression in the yeast Saccharomyces cerevisiae (1988), Gene, 66, 223-234.
[Hayakawa 1987] Hayakawa, T.; Toibana, A.; Marumoto, R.; Nakahama, K.; Kikuchi, M.; Fujimoto, K.; Ikehara, M. Expression of human lysozyme in an insoluble form in yeast (1987), Gene, 56, 53-59.
[Grinde 1988] Grinde, B.; Jolles, J.; Jolles, P. Purification and characterization of two lysozymes from rainbow trout (Salmo gairdneri) (1988), Eur. J. Biochem., 173, 269-273.
[Dobson 1984] Dobson, D.E.; Prager, E.M.; Wilson, A.C. Stomach lysozymes of ruminants. I. Distribution and catalytic properties (1984), J. Biol. Chem., 259, 11607-11616.
[Wang 1984] Wang, Ch.S.; Kloer, H.U. Purification of human lysozyme from milk and pancreatic juice (1984), Anal. Biochem., 139, 224-227.
[Pahud 1982] Pahud, J.J.; Widmer, F. Calf rennet lysozyme (1982), Biochem. J., 201, 661-664.
[Sidhan 1981] Sidhan, V.; Gurnani, S. Isolation and characterization of multiple forms of rat liver lysozymes (1981), Agric. Biol. Chem., 45, 1817-1823.
[Carroll 1979] Carroll, S.F.; Martinez, R.J. Purification and properties of rabbit alveolar macrophage lysozyme (1979), Infect. Immun., 24, 460-467.
[Yoshimoto 1976] Yoshimoto, T.; Tobiishi, M.; Tsuru, D. Affinity chromatographic purification of human lysozyme, with special reference to human leukemia lysozyme (1976), J. Biochem., 80, 703-709.
[Raghunathan 1976] Raghunathan, R.; Shantoo, G. Structure-activity studies on mammalian tissue lytic enzymes: chemical characterization and substrate specificity of rat kidney nuclear lysozyme (1976), Int. J. Pept. Protein Res., 8, 349-356.
[Guenther 1974] Guenther, H.L.; Sorgente, N.; Guenther, H.E.; Eisenstein, R.; Kuettner, K.E. Lysozyme in preosseous cartilage. VI. Purification, characterization and localization of mammalian cartilage lysozyme (1974), Biochim. Biophys. Acta, 372, 321-334.
[Jauregui-Adell 1972] Jauregui-Adell, J.; Cladel, G.; Ferraz-Pina, C.; Rech, J. Isolation and partial characterization of mare milk lysozyme (1972), Arch. Biochem. Biophys., 151, 353-355.
[Barel 1972] Barel, A.O.; Prieels, J.P.; Maes, E.; Looze, Y.; Leonis, J. Comparative physicochemical studies of human alpha-lactalbumin and human lysozyme (1972), Biochim. Biophys. Acta, 257, 288-296.
[Buss 1971] Buss, D.H. Isolation and partial characterization of lysozyme from baboon milk (1971), Biochim. Biophys. Acta, 236, 587-592.
[Howard 1967] Howard, J.B.; Glazer, A.N. Studies of the physicochemical and enzymatic properties of papaya lysozyme (1967), J. Biol. Chem., 242, 5715-5723.
[Canfield 1971] Canfield, R.E.; Kammerman, S.; Sobel, J.H.; Morgan, F.J. Primary structure of lysozymes from man and goose (1971), Nature New Biol., 232, 16-17.
[Balekjian 1969] Balekjian, A.Y.; Hoerman, K.C.; Berzinskas, V.J. Lysozyme of the human parotid gland secretion: its purification and physicochemical properties (1969), Biochem. Biophys. Res. Commun., 35, 887-894.
[Glazer 1969] Glazer, A.N.; Barel, A.O.; Howard, J.B.; Brown, D.M. Isolation and characterization of fig lysozyme (1969), J. Biol. Chem., 244, 3583-3589.
[Parry 1969] Parry, R.M.; Chandan, R.C.; Shahani, K.M. Isolation and Characterization of human milk lysozyme (1969), Arch. Biochem. Biophys., 103, 59-65.
[Morozova-Roche 1997] Morozova-Roche, L.A.; Arico-Muendel, C.C.; Haynie, D.T.; Emelyanenko, V.I.; Van Dael, H.; Dobson, C.M. Structural characterization and comparison of the native and A-states of equine lysozyme (1997), J. Mol. Biol., 268, 903-921.
[Ito 1993] Ito, Y.; Yamada, H.; Nakamura, M.; Yoshikawa, A.; Ueda, T.; Imoto, T. The primary structures and properties of non-stomach lysozymes of sheep and cow, and implication for functional divergence of lysozyme (1993), Eur. J. Biochem., 213, 649-658.
[Shu 1998] Shu, Y.; Maki, S.; Nakamura, S.; Kato, A. Double-glycosylated lysozyme at positions 19 and 49 constructed by genetic modification and its surface functional properties (1998), J. Agric. Food Chem., 46, 2433-2438.
[Minic 1998] Minic, Z.; Brown, S.; De Kouchkovsky, Y.; Schultze, M.; Staehelin, C. Purification and characterization of a novel chitinase-lysozyme, of another chitinase, both hydrolysing Rhizobium meliloti Nod factors, and of a pathogenesis-related protein from Medicago sativa roots (1998), Biochem. J., 332, 329-335.
[Koshiba 1999] Koshiba, T.; Hayashi, T.; Miwako, I.; Kumagai, I.; Ikura, T.; Kawano, K.; Nitta, K.; Kuwajima, K. Expression of a synthetic gene encoding canine milk lysozyme in Escherichia coli and characterization of the expressed protein (1999), Protein Eng., 12, 429-435.
[Kuroki 1998] Kuroki, R.; Yutani, K. Structural and thermodynamic responses of mutations at a Ca2+ binding site engineered into human lysozyme (1998), J. Biol. Chem., 273, 34310-34315.
[Ito 1995] Ito, Y.; Nakamura, M.; Hotani, T.; Imoto, T. Insect lysozyme from house fly (Musca domestica) larvae: Possible digestive function based on sequence and enzymatic properties (1995), J. Biochem., 118, 546-551.
[Ito 1990] Ito, Y.; Yamada, H.; Nakamura, S.; Imoto, T. Purification, amino acid sequence, and some properties of rabbit kidney lysozyme (1990), J. Biochem., 107, 236-241.
[Huard 2003] Huard, C.; Miranda, G.; Wessner, F.; Bolotin, A.; Hansen, J.; Foster, S.J.; Chapot-Chartier, M.P. Characterization of AcmB, an N-acetylglucosaminidase autolysin from Lactococcus lactis (2003), Microbiology, 149, 695-705.
[Xu 2004] Xu, X.; Kashima, O.; Saito, A.; Azakami, H.; Kato, A. Structural and functional properties of chicken lysozyme fused serine-rich heptapeptides at the C-terminus (2004), Biosci. Biotechnol. Biochem., 68, 1273-1278.
[Zhao 2006] Zhao, Y.; Jin, Y.; Lee, W.H.; Zhang, Y. Purification of a lysozyme from skin secretions of Bufo andrewsi (2006), Comp. Biochem. Physiol. C, 142, 46-52.
[Liu 2004] Liu, F.; Cui, L.; Cox-Foster, D.; Felton, G.W. Characterization of a salivary lysozyme in larval Helicoverpa zea (2004), J. Chem. Ecol., 30, 2439-2457.
[Park 2006] Park, W.K.; Chung, J.W.; Kim, Y.K.; Chung, S.C.; Kho, H.S. Influences of animal mucins on lysozyme activity in solution and on hydroxyapatite surfaces (2006), Arch. Oral Biol., 51, 861-869.
[Zheng 2006] Zheng, Q.; Gong, T.; Sun, X.; Zhang, Z.R. Synthesis, characterization and in vitro evaluation of triptolide-lysozyme conjugate for renal targeting delivery of triptolide (2006), Arch. Pharm. Res., 29, 1164-1170.
[Li 2007] Li, S.; Li, B.; Fei, Y.; Jiang, D.; Sheng, Y.; Sun, Y.; Zhang, J. Exon grafting yields a "two active-site" lysozyme (2007), Biochem. Biophys. Res. Commun., 358, 997-1001.
[Nakatani 2007] Nakatani, H.; Maki, K.; Saeki, K.; Aizawa, T.; Demura, M.; Kawano, K.; Tomoda, S.; Kuwajima, K. Equilibrium and kinetics of the folding and unfolding of canine milk lysozyme (2007), Biochemistry, 46, 5238-5251.
[Leon-Sicairos 2006] Leon-Sicairos, N.; Lopez-Soto, F.; Reyes-Lopez, M.; Godinez-Vargas, D.; Ordaz-Pichardo, C.; de la Garza, M. Amoebicidal activity of milk, apo-lactoferrin, sIgA and lysozyme (2006), Clin. Med. Res., 4, 106-113.
[Manas 2006] Manas, P.; Munoz, B.; Sanz, D.; Condon, S. Inactivation of lysozyme by ultrasonic waves under pressure at different temperatures (2006), Enzyme Microb. Technol., 39, 1177-1182.
[Miyauchi 2006] Miyauchi, K.; Matsumiya, M.; Mochizuki, A. Purification and characterization of lysozyme from purple washington clam Saxidomus purpuratus (2006), Fish. Sci., 72, 1300-1305.
[Sugahara 2007] Sugahara, K.; Yokoi, K.J.; Nakamura, Y.; Nishino, T.; Yamakawa, A.; Taketo, A.; Kodaira, K. Mutational and biochemical analyses of the endolysin Lys(gaY) encoded by the Lactobacillus gasseri JCM 1131T phage phi gaY (2007), Gene, 404, 41-52.
[Dixit 2006] Dixit, R.; Dixit, S.; Gakhar, S. Identification and characterization of a new putative c-type lysozyme from malaria vector Anopheles stephensi (2006), Indian J. Biochem. Biophys., 43, 15-19.
[Kawamura 2006] Kawamura, S.; Ohno, K.; Ohkuma, M.; Chijiiwa, Y.; Torikata, T. Experimental verification of the crucial roles of Glu73 in the catalytic activity and structural stability of goose type lysozyme (2006), J. Biochem., 140, 75-85.
[Alcantara 2007] Alcantara, E.H.; Kim, D.H.; Do, S.I.; Lee, S.S. Bi-functional activities of chimeric lysozymes constructed by domain swapping between bacteriophage T7 and K11 lysozymes (2007), J. Biochem. Mol. Biol., 40, 539-546.
[Goto 2007] Goto, T.; Abe, Y.; Kakuta, Y.; Takeshita, K.; Imoto, T.; Ueda, T. Crystal structure of Tapes japonica lysozyme with substrate analogue: structural basis of the catalytic mechanism and manifestation of its chitinase activity accompanied by quaternary structural change (2007), J. Biol. Chem., 282, 27459-27467.
[Yu 2006] Yu, Z.; Meng, Q.; Yu, H.; Fan, B.; Yu, S.; Fei, J.; Wang, L.; Dai, Y.; Li, N. Expression and bioactivity of recombinant human lysozyme in the milk of transgenic mice (2006), J. Dairy Sci., 89, 2911-2918.
[Cancado 2007] Cancado, F.C.; Valerio, A.A.; Marana, S.R.; Barbosa, J.A. The crystal structure of a lysozyme c from housefly Musca domestica, the first structure of a digestive lysozyme (2007), J. Struct. Biol., 160, 83-92.
[Tsuchiya 2007] Tsuchiya, Y.; Morioka, K.; Yoshida, K.; Shirai, J.; Kokuho, T.; Inumaru, S. Effect of N-terminal mutation of human lysozyme on enzymatic activity (2007), Nucleic Acids Symp. Ser., 51, 465-466.
[Yousef 2006] Yousef, M.S.; Bischoff, N.; Dyer, C.M.; Baase, W.A.; Matthews, B.W. Guanidinium derivatives bind preferentially and trigger long-distance conformational changes in an engineered T4 lysozyme (2006), Protein Sci., 15, 853-861.
[Permyakov 2006] Permyakov, S.E.; Khokhlova, T.I.; Nazipova, A.A.; Zhadan, A.P.; Morozova-Roche, L.A.; Permyakov, E.A. Calcium-binding and temperature induced transitions in equine lysozyme: new insights from the pCa-temperature "phase diagrams" (2006), Proteins, 65, 984-998.
[Ando 2008] Ando, N.; Barstow, B.; Baase, W.A.; Fields, A.; Matthews, B.W.; Gruner, S.M. Structural and thermodynamic characterization of T4 lysozyme mutants and the contribution of internal cavities to pressure denaturation (2008), Biochemistry, 47, 11097-11109.
[Xiong 2008] Xiong, R.; Chen, J.; Chen, J. Secreted expression of human lysozyme in the yeast Pichia pastoris under the direction of the signal peptide from human serum albumin (2008), Biotechnol. Appl. Biochem., 51, 129-134.
[Kawamura 2008b] Kawamura, S.; Ohkuma, M.; Chijiiwa, Y.; Kohno, D.; Nakagawa, H.; Hirakawa, H.; Kuhara, S.; Torikata, T. Role of disulfide bonds in goose-type lysozyme (2008), FEBS J., 275, 2818-2830.
[Nonaka 2009] Nonaka, Y.; Akieda, D.; Aizawa, T.; Watanabe, N.; Kamiya, M.; Kumaki, Y.; Mizuguchi, M.; Kikukawa, T.; Demura, M.; Kawano, K. X-ray crystallography and structural stability of digestive lysozyme from cow stomach (2009), FEBS J., 276, 2192-2200.
[Paskewitz 2008] Paskewitz, S.M.; Li, B.; Kajla, M.K. Cloning and molecular characterization of two invertebrate-type lysozymes from Anopheles gambiae (2008), Insect Mol. Biol., 17, 217-225.
[Ren 2009] Ren, Q.; Zhao, X.; Wang, J. Molecular characterization and expression analysis of a chicken-type lysozyme gene from housefly (Musca domestica) (2009), J. Genet. Genomics, 36, 7-16.
[Ursic-Bedoya 2008] Ursic-Bedoya, R.J.; Nazzari, H.; Cooper, D.; Triana, O.; Wolff, M.; Lowenberger, C. Identification and characterization of two novel lysozymes from Rhodnius prolixus, a vector of Chagas disease (2008), J. Insect Physiol., 54, 593-603.
[Xing 2008] Xing, Y.; Feng-Ying, G.; Qing-Mei, Z.; Jun-Jie, B.; Huan, W.; Hai-Hua, L.; Qing, J. Cloning and characterization of the tiger shrimp lysozyme (2008), Mol. Biol. Rep., 36, 1239-1246.
[Nonaka 2008] Nonaka, Y.; Aizawa, T.; Akieda, D.; Yasui, M.; Watanabe, M.; Watanabe, N.; Tanaka, I.; Kamiya, M.; Mizuguchi, M.; Demura, M.; Kawano, K. Spontaneous asparaginyl deamidation of canine milk lysozyme under mild conditions (2008), Proteins, 72, 313-322.
[da Silva Freitas 2010] da Silva Freitas, D.; Abrahao-Neto, J. Biochemical and biophysical characterization of lysozyme modified by PEGylation (2010), Int. J. Pharm., 392, 111-117.
[Casaite 2009] Casaite, V.; Bruzyte, S.; Bukauskas, V.; Setkus, A.; Morozova-Roche, L.A.; Meskys, R. Expression and purification of active recombinant equine lysozyme in Escherichia coli (2009), Protein Eng. Des. Sel., 22, 649-654.
[Groebner 2010] Groebner, S.; Fritz, E.; Schoch, F.; Schaller, M.; Berger, A.C.; Bitzer, M.; Autenrieth, I.B. Lysozyme activates Enterococcus faecium to induce necrotic cell death in macrophages (2010), Cell. Mol. Life Sci., 67, 3331-3344.
[Cancado 2010] Cancado, F.C.; Barbosa, J.A.; Marana, S.R. Role of the triad N46, S106 and T107 and the surface charges in the determination of the acidic pH optimum of digestive lysozymes from Musca domestica (2010), Comp. Biochem. Physiol. B, 155, 387-395.
[Huang 2011] Huang, P.; Li, W.S.; Xie, J.; Yang, X.M.; Jiang, D.K.; Jiang, S.; Yu, L. Characterization and expression of HLysG2, a basic goose-type lysozyme from the human eye and testis (2011), Mol. Immunol., 48, 524-531.
[Yang 2011] Yang, B.; Wang, J.; Tang, B.; Liu, Y.; Guo, C.; Yang, P.; Yu, T.; Li, R.; Zhao, J.; Zhang, L.; Dai, Y.; Li, N. Characterization of bioactive recombinant human lysozyme expressed in milk of cloned transgenic cattle (2011), PLoS ONE, 6, e17593.
[Evran 2010] Evran, S.; Yasa, I.; Telefoncu, A. Modification of lysozyme with oleoyl chloride for broadening the antimicrobial specificity (2010), Prep. Biochem. Biotechnol., 40, 316-325.
[Liburdi 2012] Liburdi, K.; Straniero, R.; Benucci, I.; Vittoria Garzillo, A.M.; Esti, M. Lysozyme immobilized on micro-sized magnetic particles: kinetic parameters at wine pH (2012), Appl. Biochem. Biotechnol., 166, 1736-1746.
[Ernest 2014] Ernest, V.; Gajalakshmi, S.; Mukherjee, A.; Chandrasekaran, N. Enhanced activity of lysozyme-AgNP conjugate with synergic antibacterial effect without damaging the catalytic site of lysozyme (2014), Artif. Cells Nanomed. Biotechnol., 42, 336-343.
[Baskova 2012] Baskova, I.; Kharitonova, O.; Zavalova, L. Lysozyme activity of the salivary gland secretion of the medicinal leeches H. verbana, H. medicinalis, and H. orientalis (2012), Biochemistry (Moscow), 6, 138-143.
[Sziegat 2012] Sziegat, F.; Silvers, R.; Haehnke, M.; Jensen, M.R.; Blackledge, M.; Wirmer-Bartoschek, J.; Schwalbe, H. Disentangling the coil: modulation of conformational and dynamic properties by site-directed mutation in the non-native state of hen egg white lysozyme (2012), Biochemistry, 51, 3361-3372.
[Zhang 2012] Zhang, S.; Zhu, D.; Chang, M.; Zhao, Q.; Jiao, R.; Huang, B.; Fu, J.; Liu, Z.; Nie, P. Three goose-type lysozymes in the gastropod Oncomelania hupensis: cDNA sequences and lytic activity of recombinant proteins (2012), Dev. Comp. Immunol., 36, 241-246.
[Myrnes 2013] Myrnes, B.; Seppola, M.; Johansen, A.; Overb?, K.; Callewaert, L.; Vanderkelen, L.; Michiels, C.W.; Nilsen, I.W. Enzyme characterisation and gene expression profiling of Atlantic salmon chicken- and goose-type lysozymes (2013), Dev. Comp. Immunol., 40, 11-19.
[Bathige 2013] Bathige, S.D.; Umasuthan, N.; Kasthuri, S.R.; Whang, I.; Lim, B.S.; Nam, B.H.; Lee, J. A bifunctional invertebrate-type lysozyme from the disk abalone, Haliotis discus discus: genome organization, transcriptional profiling and biological activities of recombinant protein (2013), Dev. Comp. Immunol., 41, 282-294.
[Ding 2014] Ding, J.; Wang, R.; Yang, F.; Zhao, L.; Qin, Y.; Zhang, G.; Yan, X. Identification and characterization of a novel phage-type like lysozyme from Manila clam, Ruditapes philippinarum (2014), Dev. Comp. Immunol., 47, 81-89.
[Yu 2013] Yu, L.P.; Sun, B.G.; Li, J.; Sun, L. Characterization of a c-type lysozyme of Scophthalmus maximus: expression, activity, and antibacterial effect (2013), Fish Shellfish Immunol., 34, 46-54.
[Hinds Vaughan 2013] Hinds Vaughan, N.; Smith, S.L. Isolation and characterization of a c-type lysozyme from the nurse shark (2013), Fish Shellfish Immunol., 35, 1824-1828.
[Guo 2014] Guo, Y.; He, H. Identification and characterization of a goose-type lysozyme from sewage snail Physa acuta (2014), Fish Shellfish Immunol., 39, 321-325.
[Lian 2012] Lian, Z.; Ma, Z.; Wei, J.; Liu, H. Preparation and characterization of immobilized lysozyme and evaluation of its application in edible coatings (2012), Process Biochem., 47, 201-208.
[Pham 2012] Pham, E.; Truong, K. Engineered regulation of lysozyme by the SH3-CB1 binding interaction (2012), Protein Eng. Des. Sel., 25, 307-311.
[Kurdyumov 2015] Kurdyumov, A.S.; Manuvera, V.A.; Baskova, I.P.; Lazarev, V.N. A comparison of the enzymatic properties of three recombinant isoforms of thrombolytic and antibacterial protein - Destabilase-Lysozyme from medicinal leech (2015), BMC Biochem., 16, 27 .
[Takemi 2019] Takemi, S.; Ojima, S.; Tanaka, T.; Sakai, T.; Sakata, I. Identification and characterization of an antimicrobial peptide, lysozyme, from Suncus murinus (2019), Cell Tissue Res., 376, 401-412 .
[Matano 2015] Matano, M.; Nakajima, K.; Kashiwagi, Y.; Udaka, S.; Maehashi, K. Sweetness characterization of recombinant human lysozyme (2015), Comp. Biochem. Physiol. B, 188, 8-14 .
[Li 2018] Li, C.; Zhao, Y.; Liu, T.; Huang, J.; Zhang, Q.; Liu, B.; Xiao, S.; Wang, H.; Liu, B.; Wang, J.; Cong, L. The distribution and function characterization of the i type lysozyme from Apostichopus japonicus (2018), Fish Shellfish Immunol., 74, 419-425 .
[Zhang 2018] Zhang, S.; Xu, Q.; Boscari, E.; Du, H.; Qi, Z.; Li, Y.; Huang, J.; Di, J.; Yue, H.; Li, C.; Congiu, L.; Wei, Q. Characterization and expression analysis of g- and c-type lysozymes in Dabrys sturgeon (Acipenser dabryanus) (2018), Fish Shellfish Immunol., 76, 260-265 .
[Cai 2019] Cai, S.; Zhang, Y.; Wu, F.; Wu, R.; Yang, S.; Li, Y.; Xu, Y. Identification and functional characterization of a c-type lysozyme from Fenneropenaeus penicillatus (2019), Fish Shellfish Immunol., 88, 161-169 .
[Wu 2019] Wu, T.; Jiang, Q.; Wu, D.; Hu, Y.; Chen, S.; Ding, T.; Ye, X.; Liu, D.; Chen, J. What is new in lysozyme research and its application in food industry? A review (2019), Food Chem., 274, 698-709 .
[Beckert 2016] Beckert, A.; Wiesner, J.; Schmidtberg, H.; Lehmann, R.; Baumann, A.; Vogel, H.; Vilcinskas, A. Expression and characterization of a recombinant i-type lysozyme from the harlequin ladybird beetle Harmonia axyridis (2016), Insect Mol. Biol., 25, 202-215 .
[Dai 2015] Dai, W.; Wu, D.; Zhang, M.; Wen, C.; Xie, Y.; Hu, B.; Jian, S.; Zeng, M.; Tao, Z. Molecular cloning and functional characterization of a novel i-type lysozyme in the freshwater mussel Cristaria plicata (2015), Microbiol. Immunol., 59, 744-755 .